Reaction: mature interleukin-1beta = pro-interleukin-1beta + H2O
Not balanced or not checked.
Compounds:
- mature interleukin-1beta (MNXM19250; metacycM:Mature-1L-1beta)
- pro-interleukin-1beta (MNXM9041; metacycM:pro-interleukin-1beta)
- H2O (WATER; mnx:WATER), H2O, charge 0, SMILES [H]O[H]

The same reaction in each source database:
- MetaCyc: pro-interleukin-1beta + H2O => mature interleukin-1beta
- ModelSEED: H2O + pro-interleukin-1beta = Mature-1L-1beta

Names: precursor proteinase; 3.4.22.36-RXN.c; ICE; caspase-1; convertase; interleukin 1 converting enzyme; interleukin 1beta; interleukin 1beta-converting endopeptidase; interleukin 1beta-converting enzyme; interleukin-1beta; precursor interleukin-1beta converting enzyme; pro-interleukin 1beta proteinase; prointerleukin 1beta protease; protease A; protease VII
EC numbers: 3.4.22.36 (caspase-1)
Source identifiers: MetaCyc 3.4.22.36-RXN, ModelSEED rxn18126
MetaNetX MNXR115512
